# hsa-miR-20a-5p

Organism: Pan paniscus
Source: miRTarBase
Content: experimentally tested microRNA to target interactions; genes are those of the organism named

Repressed targets with strong evidence (1):
- PRKG1 (protein kinase cGMP-dependent 1): Immunocytochemistry, Luciferase reporter assay, qRT-PCR, Western blot; PMID 25447536
